Cebpa: innate immunity interactions
Curated in InnateDB. Organism: Mus musculus.

- Nqo2 physically associates with Cebpa (physical association). anti bait coimmunoprecipitation, bone marrow, PMID 24142791